lnt, apolipoprotein N-acyltransferase (Escherichia coli K-12)
============================================================

Lipid-related gene in the LIPID MAPS Proteome Database (LMP007743). Gene ID 946201. UniProt P23930.

Synonyms: ECK0649; JW0654; cutE
Summary: Apolipoprotein N-acyltransferase activity transfers palmitate to apolipoproteins, resulting in the maturation of lipoproteins from apolipoprotein precursors . [More information is available at EcoCyc: EG10168].
Function: Transfers the fatty acyl group on membrane lipoproteins.
Pathway: Protein modification; lipoprotein biosynthesis (N-acyl transfer).
Similarity: Belongs to the CN hydrolase family. Apolipoprotein N- acyltransferase subfamily. {ECO:0000305}.
Similarity: Contains 1 CN hydrolase domain. {ECO:0000305}.
Subcellular Location: Cell inner membrane {ECO:0000269 PubMed:15919996, ECO:0000269 PubMed:2032623}; Multi- pass membrane protein {ECO:0000269 PubMed:15919996, ECO:0000269 PubMed:2032623}.
GO function: hydrolase activity, acting on carbon-nitrogen (but not peptide) bonds (IEA); N-acyltransferase activity (IDA)
GO process: lipoprotein biosynthetic process (IDA); nitrogen compound metabolic process (IEA)
GO component: integral component of plasma membrane (IDA)
Domains: Apolipo_AcylTrfase; Carbon-nitrogen hydrolase